GLT25D1: innate immunity interactions
Curated in InnateDB. Organism: Homo sapiens.

GLT25D1 interacts with ELAVL1 (physical association; GLT25D1 rna). anti bait coimmunoprecipitation, epithelial cell, cervical cancer cell line, PMID 19322201